Organism: Homo sapiens

Regulation collected from pathway and interaction resources:
1. AR (Androgen receptor) regulates transcription of [this gene product] [HTRIdb; PMID 20610535]
2. Binding partners, no direction known: SMURF2 [HPRD, SPIKE; PMID 15231748]

Intercellular roles and location: cell surface, extracellular, intracellular, plasma membrane transmembrane, receptor, transmembrane, transmembrane predicted

Target: DGCR2
Identifier: P98153
Protein name: Integral membrane protein DGCR2/IDD